G6PC1: pathway-derived functional interactions
Reactome functional interaction network. Organism: Homo sapiens.

G6PC1 is acted on by [expression control] CTCF, EGR1, EP300, FOXA1, HNF4A, MYC, REST, SP1, USF1.